SLC26A9: pathway-derived functional interactions
Reactome functional interaction network. Organism: Homo sapiens.

SLC26A9 is acted on by [expression control] RAD21.